Major autophagic regulatory signalling pathways
The Evolving Functions of Autophagy in Ocular Health: A Double-edged Sword. Peiwei Chai, et al. Int J Biol Sci. 2016;12(11):1332-1340. PMC5118779, F1

Major autophagic regulatory signalling pathways. The canonical autophagic regulatory pathway is the class I PI3K-Akt-mTOR pathway.The mTOR receptor is a sensor that monitorsintracellularoxygenand nutrient levels andactivatesautophagyin response to hypoxia, ER stressorstarvation; the inhibition of mTOR activates the ULK complex, also resulting in autophagy. Additionally, starvationalters the AMP/ATP ratio, leading to the up-regulation of AMPK activity, the activation ofthe ERK1/2 pathway and the inhibition of the mTOR receptor. Furthermore, ER stress and double-stranded RNA can stimulate eIF2α-mediated autophagy, and BH3-only proteins inhibit the Beclin 1/class III PI3K complexwhen theBH3 domain binds to Bcl-2/Bcl-XL.
